L-threonine degradation via oxydo-reductase pathway in Salmonella paratyphi A (strain ATCC 9150 / SARB42)

Class: Amino-acid degradation

Sub-pathway: glycine from L-threonine
Step 1 of 2: L-threonine 3-dehydrogenase, gene tdh (SPA3560), UniProt Q5PC07, EC 1.1.1.103
  L-threonine + NAD(+) = (2S)-2-amino-3-oxobutanoate + NADH + H(+) [RHEA:13161]
  Cofactors: Zn(2+)
  Location: Cytoplasm
  Function: Catalyzes the NAD(+)-dependent oxidation of L-threonine to 2-amino-3-ketobutyrate.
  Evidence for the pathway: by sequence model
